References for The Mitolamban (Mtlbn) Family (TC 8.A.185)
=========================================================

Makarewich, C.A., A.Z. Munir, S. Bezprozvannaya, A.M. Gibson, S. Young Kim, M.S. Martin-Sandoval, T.P. Mathews, L.I. Szweda, R. Bassel-Duby, and E.N. Olson. (2022). The cardiac-enriched microprotein mitolamban regulates mitochondrial respiratory complex assembly and function in mice. Proc. Natl. Acad. Sci. USA 119:.
Rocha, A.L., V. Pai, G. Perkins, T. Chang, J. Ma, E.V. De Souza, Q. Chu, J.M. Vaughan, J.K. Diedrich, M.H. Ellisman, and A. Saghatelian. (2024). An Inner Mitochondrial Membrane Microprotein from the SLC35A4 Upstream ORF Regulates Cellular Metabolism. J. Mol. Biol. 436: 168559.